A compound

Properties
- Formula: C6H4O4
- Exact mass: 140.0110
- Mol weight: 140.09

Reactions
- this compound + H2O <=> 2-Maleylacetate (R03893, EC 3.1.1.45)
- 2-Chloro-2,5-dihydro-5-oxofuran-2-acetate <=> this compound + Hydrochloric acid (R04500)
- 3-Chloro-cis,cis-muconate <=> this compound + Hydrochloric acid (R05391, EC 5.5.1.7)

Pathways
- Chlorocyclohexane and chlorobenzene degradation (map00361)
- Microbial metabolism in diverse environments (map01120)

The compound described above: cis-4-Carboxymethylenebut-2-en-4-olide
KEGG compound C04431
Also called: 4-Carboxymethylenebut-2-en-4-olide

Cross-references
- CAS: 73237-79-3
- PubChem: 7062
- ChEBI: 18371
- NIKKAJI: J316.362H
